Pathway figure: Role of epidermal growth factor receptor in acute and chronic kidney injury
Paper: Role of epidermal growth factor receptor in acute and chronic kidney injury. Jinhua Tang, et al. Kidney Int. 2013 May;83(5):804-810. PMC4626012, Figure 1
Candidate Homo sapiens genes, from OCR of the figure and alias matching: HBEGF, EGFR, SRC, MTOR

Caption: EGFR transactivation is induced by GPCRs, which work though intracellular kinases such as Src, PKC to phosphorylate ADAMs, which cleave EGFR ligands into soluble active moieties that activate EGFR. This leads to subsequent activation of downstream signaling pathways, including the MAPK/ERK pathway, PI3K/Akt pathway and JAK/STAT pathway. This ultimately leads to translocation of the signal from cytosol into the nucleus, triggering gene transcription and biological effects, such as cell proliferation, dedifferentiation and migration.
